Compound: (L-Glutamyl)adenylate
KEGG compound C22366
Also called: L-Glutamyl-AMP

Properties
- Formula: C15H21N6O10P
- Exact mass: 476.1057
- Mol weight: 476.34

Reactions
- ATP + L-Glutamate <=> Diphosphate + (L-Glutamyl)adenylate (R12728, EC 6.2.1.68)
- (L-Glutamyl)adenylate + Peptidyl-carrier protein <=> AMP + L-Glutamyl-[peptidyl-carrier protein] (R12729, EC 6.2.1.68)

Cross-references
- PubChem: 497619726
